CGN
Organism: Homo sapiens
Protein name: Cingulin

Ligands in cell-cell communication lists:
1. F11R (Junctional adhesion molecule A): listed by Baccin 2019 (via LIANA); most lists have ligand and receptor the other way round